EVP 4593
Rattus norvegicus, Comparative Toxicogenomics Database, MeSH C562064

EVP 4593 results in decreased phosphorylation of protein:
- Rela (PMID 29087013)

Interactions in context:
- EVP 4593 inhibits the reaction [Doxorubicin results in increased expression of CASP3 protein modified form] (PMID 29087013)
